Reaction: diphosphate (MNXM11) + Nucleotide (MNXM735416) = Nucleoside triphosphate (MNXM729016) + H2O (WATER)
Not balanced or not checked.

The same reaction in each source database:
- KEGG: Nucleoside triphosphate + H2O <=> Nucleotide + Diphosphate

Names: nucleoside-triphosphate diphosphohydrolase; nucleotide diphosphatase
EC numbers: 3.6.1.9 (nucleotide diphosphatase)
Source identifiers: KEGG R01532
MetaNetX MNXR147360
